Kinetic measurements of one enzymatic reaction
Spinacia oleracea: cystathionine gamma-synthase (EC 2.5.1.48), Q7M1J3. Source: Methionine biosynthesis in higher plants. I. Purification and characterization of cystathionine gamma-synthase from spinach chloroplasts (PMID 7840669).
  forward direction; tissue leaf; rate law Michaelis-Menten; pH 7.5, 30 °C; concentration(Sulfide) 0 to 0.002 M, Km(Sulfide) 0.0006 M, concentration(O-Phospho-L-homoserine) 0.01 M

Reaction: O-Phospho-L-homoserine + Sulfide <-> Phosphate + L-Homocysteine (SABIO-RK)
MetaNetX Reaction: MNXR131673